Curated chemical-gene interactions, Comparative Toxicogenomics Database
Organism: Oryzias latipes

The compound results in increased expression of mRNA:
- NR3C1 (PMID 25056680)

Compound: Mifepristone (MeSH D015735)
